A biochemical reaction

## Equation
S-Adenosyl-L-methionine + myo-Inositol <=> S-Adenosyl-L-homocysteine + 4-O-Methyl-myo-inositol

## Compounds
* S-Adenosyl-L-methionine (C00019, C15H22N6O5S)
* S-Adenosyl-L-homocysteine (C00021, C14H20N6O5S)
* myo-Inositol (C00137, C6H12O6)
* 4-O-Methyl-myo-inositol (C06352, C7H14O6)

## Substrate-product pairs
* S-Adenosyl-L-methionine / S-Adenosyl-L-homocysteine (RC00003)
* myo-Inositol / 4-O-Methyl-myo-inositol (RC00466)

This reaction is S-adenosyl-L-methionine:1D-myo-inositol 4-methyltransferase.
KEGG reaction R01190

## Enzymes
* inositol 4-methyltransferase (EC 2.1.1.129)

## Comment
* formerly called "myo-Inositol 6-O-methyltransferase" on old nomenclature system of inositol numbering

## Cross-references
* RHEA: 23251
